PDGF receptor beta - PDGF-AB complex
Organism: Homo sapiens
Complex Portal accession: CPX-2886
Also called: PDGFRB-PDGFA-PDGFB heterotetramer; PDGFRB-PDGFA-PDGFB complex; PDGFR beta - PDGF-AB heterotetramer; PDGFR beta - PDGF-AB complex; PDGFR receptor beta - PDGF-AB heterotetramer
Assembly: Heterotetramer

Platelet-derived growth factor (PDGF) receptor beta (PDGFRbeta) that is activated by its bound ligand, PDGF-AB dimer (CPX-1875). PDGFRbeta is a tyrosine-protein kinase that acts as a cell-surface receptor for PDGF-AB, and its related C- and D-chains, PDGFC (Q9NRA1) and PDGFD (Q9GZP0). It autophosphorylates on multiple tyrosines upon ligand binding initiating several signalling cascades and phosphorylation of downstream targets. Plays an essential role in the regulation of embryonic development, cell proliferation, cell migration, survival and chemotaxis. Potent mitogen for cells of mesenchymal origin. Required for normal lung alveolar septum formation during embryogenesis, normal development of the gastrointestinal tract, normal development of Leydig cells and spermatogenesis. Required for normal oligodendrocyte development and normal myelination in the spinal cord and cerebellum. Required for normal proliferation and recruitment of pericytes and vascular smooth muscle cells in the central nervous system, skin, lung, heart and placenta. Required for normal blood vessel development, and for normal development of kidney glomeruli. Plays an important role in wound healing.

Properties: Heterotetramer, consisting of a dimeric ligand, PDGF-AB (CPX-1875), and a receptor, PDGFRbeta, that dimerises upon ligand binding.

Gene Ontology: platelet-derived growth factor receptor binding (GO:0005161); platelet-derived growth factor receptor-beta signaling pathway (GO:0035791); growth factor activity (GO:0008083); platelet-derived growth factor receptor-ligand complex (GO:1990270); peptidyl-tyrosine autophosphorylation (GO:0038083); platelet-derived growth factor beta-receptor activity (GO:0005019)

Components:
1. PDGFB (Platelet-derived growth factor subunit B, UniProt P01127), 1 copy
2. PDGFA (Platelet-derived growth factor subunit A, UniProt P04085), 1 copy
3. PDGFRB (Platelet-derived growth factor receptor beta, UniProt P09619), 2 copies

Disease: Meningioma [MONDO:0016642]: a mostly benign primary tumor of the meninges (arachnoid cap cells), usually located in the supratentorial compartment, commonly appearing in the sixth and seventh decade of life, clinically silent in most cases or causing hyperostosis close to the tumor and resulting in focal bulging and localized pain in less than 10% of cases. Additional features may include headache, seizures, gradual personality changes (apathy and dementia), anosmia, impaired vision, exophthalmos, hearing loss, ataxia, dysmetria, hypotonia, nystagmus, and rarely spontaneous bleeding.; Dermatofibrosarcoma protuberans (DFSP) [MONDO:0011934]: a rare infiltrating soft tissue sarcoma, generally of low grade malignancy, arising from the dermis of the skin and characteristically associated with a specific chromosomal translocation t(17;22). DFSP can present at any age, including infancy and childhood, but usually presents in the 2nd to 5th decade of life. Between 85 and 90% of tumors are low grade lesions, with the remainder classified as the high grade fibrosarcomatous (FS) type. The lesions typically present as an indurated pink or violet-red plaque or nodular mass on the trunk, proximal extremities, or head and neck region. Growth tends to be slow with local infiltration into deeper tissues and a propensity for local recurrence after excision. However, metastases are rare. Occurrence is sporadic.; Bilateral striopallidodentate calcinosis (Idiopathic basal ganglia calcification) [MONDO:0008947]: Bilateral striopallidodentate calcinosis (BSPDC, also erroneously called Fahr disease) is characterized by the accumulation of calcium deposits in different brain regions, particularly the basal ganglia and dentate nucleus, and is often associated with neurodegeneration.; Myeloid neoplasms associated with eosinophilia and abnormality of PDGFRA, PDGFRB or FGFR1 [MONDO:0015688]; Infantile myofibromatosis (IM) [MONDO:0016824]: a rare benign soft tissue tumor characterized by the development of nodules in the skin, striated muscles, bones, and in exceptional cases, visceral organs, leading to a broad spectrum of clinical symptoms. IM contains myofibroblasts.
EC: 2.7.10.1
Reactome: R-HSA-186766
Evidence: physical interaction evidence used in manual assertion (ECO:0000353); intact:EBI-9078179
References: PMID 15207811